Organism: Homo sapiens
General function: Involved in calcium ion binding
Specific function: Binds calcium. May be involved in terminal differentiation of keratinocytes
Domains: efhand (PF00036)

Associated metabolites
Calcium

Gene Ontology
Function: calcium ion binding; ion binding; binding; metal ion binding; cation binding

References
PMID 15489334, PMID 15164054, PMID 10777582, PMID 16765896

Protein: Calmodulin-like protein 5 (gene CALML5, UniProt Q9NZT1, HMDBP07531, locus 10p15.1); also called Calmodulin-like skin protein